EC 1.1.1.95: phosphoglycerate dehydrogenase (BRENDA) (part 4 of 6)

Protein in Arabidopsis thaliana: studied in [Ho 1999]; PGDH2 (O04130), PGDH1 (O49485), PGDH3 (Q9LT69) (PGDH2 (O04130): ecotype Col-0; PGDH1 (O49485): ecotype Col-0; PGDH3 (Q9LT69): ecotype Col-0) [Benstein 2013]; PGDH3 (Q9LT69) [Toujani 2013a]; PGDH1 (O49485) [Toujani 2013b]; PGDH2 (O04130), PGDH1 (O49485), PGDH3 (Q9LT69) [Yoshida 2020, Okamura 2017]
Natural substrates and products in Arabidopsis thaliana: 3-phosphoglycerate + NAD+ <=> 3-phosphohydroxypyruvate + NADH (first enzyme in metabolic sequence of synthesis of serine from 3-phosphoglycerate) [Ho 1999]; 3-phospho-D-glycerate + NAD+ -> 3-phosphonooxypyruvate + NADH + H+ [Benstein 2013, Toujani 2013a]; 3-phospho-D-glycerate + NAD+ -> 3-phosphohydroxypyruvate + NADH + H+ [Toujani 2013b]; 3-phospho-D-glycerate + NAD+ <=> 3-phosphooxypyruvate + NADH + H+ [Yoshida 2020]; 3-phospho-D-glycerate + NAD+ <=> 3-phosphooxypyruvate + NADH + H+ (first committed enzyme of the phosphorylated pathway of l-serine biosynthesis, regulated by negative feedback from L-serine in bacteria and plants) [Okamura 2017]
Substrates and products in Arabidopsis thaliana: 3-phospho-D-glycerate + NAD+ <=> 3-phosphooxypyruvate + NADH + H+ [Ho 1999, Okamura 2017]; 3-phosphoglycerate + NAD+ <=> 3-phosphohydroxypyruvate + NADH [Ho 1999]; 2-oxoglutarate + NADH + H+ -> D-2-hydroxyglutarate + NAD+ [Okamura 2017]; 3-phosphooxypyruvate + NADH + H+ <=> 3-phospho-D-glycerate + NAD+ [Okamura 2017]; oxaloacetate + NADH + H+ -> ? [Okamura 2017]
Cofactors in Arabidopsis thaliana: NAD+ [Ho 1999, Benstein 2013, Toujani 2013a, Toujani 2013b]; NADH [Ho 1999]
Activators (+) in Arabidopsis thaliana: L-alanine (10 mM, activates) [Okamura 2017]; L-cysteine (10 mM, activates) [Okamura 2017]; L-homocysteine (10 mM, activates) [Okamura 2017]; L-homoserine (10 mM, activates) [Okamura 2017]; L-methionine (10 mM, activates) [Okamura 2017]; L-valine (10 mM, activates) [Okamura 2017]; AtPGDH2 activity is not affected by threonine, valine, glycine, tryptophan, O-acetyl-L-serine, or cysteine [Okamura 2017]
Inhibitors (-) in Arabidopsis thaliana: Ser, Tyr, Val, Gly, Trp, O-acetyl-L-Ser, and Cys have no effect on enzyme activity in both directions [Ho 1999]; L-serine [Benstein 2013]; L-serine (10 mM, inhibits AtPGDH3 at 55%; 10 mM, inhibits AtPGDH3 at 55%) [Okamura 2017]; L-serine (10 mM) does not inhibit AtPGDH2 [Okamura 2017]
KM in Arabidopsis thaliana: 0.01 mM for NAD+ (pH 9.0) [Ho 1999]; 0.12 mM for NADH (pH 7.1) [Ho 1999]; 0.35 mM for 3-phosphohydroxypyruvate (pH 7.1) [Ho 1999]; 1.19 mM for 3-phospho-D-glycerate (pH 9.0) [Ho 1999]; 0.189 mM for NAD+ (isoform PGDH2, at pH 8.1 and 37°C) [Benstein 2013]; 0.239 mM for NAD+ (isoform PGDH3, at pH 8.1 and 37°C) [Benstein 2013]; 0.271 mM for NAD+ (isoform PGDH2, at pH 7.2 and 37°C) [Benstein 2013]; 0.377 mM for NAD+ (isoform PGDH1, at pH 7.2 and 37°C) [Benstein 2013]; 0.39 mM for NAD+ (isoform PGDH1, at pH 8.1 and 37°C) [Benstein 2013]; 0.551 mM for NAD+ (isoform PGDH3, at pH 7.2 and 37°C) [Benstein 2013]; 0.899 mM for 3-phospho-D-glycerate (isoform PGDH2, at pH 8.1 and 37°C) [Benstein 2013]; 1.006 mM for 3-phospho-D-glycerate (isoform PGDH3, at pH 8.1 and 37°C) [Benstein 2013]; 1.308 mM for 3-phospho-D-glycerate (isoform PGDH1, at pH 8.1 and 37°C) [Benstein 2013]; 1.926 mM for 3-phospho-D-glycerate (isoform PGDH2, at pH 7.2 and 37°C) [Benstein 2013]; 2.11 mM for 3-phospho-D-glycerate (isoform PGDH1, at pH 7.2 and 37°C) [Benstein 2013]; 2.559 mM for 3-phospho-D-glycerate (isoform PGDH3, at pH 7.2 and 37°C) [Benstein 2013]; 0.05 mM for NAD+ (pH 9.0, 25°C) [Okamura 2017]; 0.088 mM for NAD+ (pH 9.0, 25°C) [Okamura 2017]; 0.123 mM for NAD+ (pH 9.0, 25°C) [Okamura 2017]; 0.5 mM for 3-phospho-D-glycerate (pH 9.0, 25°C) [Okamura 2017]; 0.77 mM for 3-phospho-D-glycerate (pH 9.0, 25°C) [Okamura 2017]; 1.03 mM for 3-phospho-D-glycerate (pH 9.0, 25°C) [Okamura 2017]; 3.7 mM for 2-oxoglutarate (pH 6.0, 25°C) [Okamura 2017]; 3.9 mM for oxaloacetate (pH 6.0, 25°C) [Okamura 2017]; 7.6 mM for 2-oxoglutarate (pH 6.0, 25°C) [Okamura 2017]; 10.7 mM for 2-oxoglutarate (pH 6.0, 25°C) [Okamura 2017]; 11.2 mM for oxaloacetate (pH 6.0, 25°C) [Okamura 2017]; 14.1 mM for oxaloacetate (pH 6.0, 25°C) [Okamura 2017]
kcat in Arabidopsis thaliana: 1.741 s-1 for NAD+ (isoform PGDH1, at pH 8.1 and 37°C) [Benstein 2013]; 1.741 s-1 for 3-phospho-D-glycerate (isoform PGDH1, at pH 8.1 and 37°C) [Benstein 2013]; 97 s-1 for NAD+ (isoform PGDH3, at pH 7.2 and 37°C) [Benstein 2013]; 97 s-1 for 3-phospho-D-glycerate (isoform PGDH3, at pH 7.2 and 37°C) [Benstein 2013]; 115.1 s-1 for NAD+ (isoform PGDH1, at pH 7.2 and 37°C) [Benstein 2013]; 115.1 s-1 for 3-phospho-D-glycerate (isoform PGDH1, at pH 7.2 and 37°C) [Benstein 2013]; 119.7 s-1 for NAD+ (isoform PGDH2, at pH 7.2 and 37°C) [Benstein 2013]; 119.7 s-1 for 3-phospho-D-glycerate (isoform PGDH2, at pH 7.2 and 37°C) [Benstein 2013]; 142.4 s-1 for NAD+ (isoform PGDH3, at pH 8.1 and 37°C) [Benstein 2013]; 142.4 s-1 for 3-phospho-D-glycerate (isoform PGDH3, at pH 8.1 and 37°C) [Benstein 2013]; 147.4 s-1 for NAD+ (isoform PGDH2, at pH 8.1 and 37°C) [Benstein 2013]; 147.4 s-1 for 3-phospho-D-glycerate (isoform PGDH2, at pH 8.1 and 37°C) [Benstein 2013]; 0.00015 s-1 for 2-oxoglutarate (pH 6.0, 25°C) [Okamura 2017]; 0.00018 s-1 for 2-oxoglutarate (pH 6.0, 25°C) [Okamura 2017]; 0.0002 s-1 for 2-oxoglutarate (pH 6.0, 25°C) [Okamura 2017]; 0.00051 s-1 for oxaloacetate (pH 6.0, 25°C) [Okamura 2017]; 0.00077 s-1 for oxaloacetate (pH 6.0, 25°C) [Okamura 2017]; 0.00135 s-1 for oxaloacetate (pH 6.0, 25°C) [Okamura 2017]; 15 s-1 for NAD+ (pH 9.0, 25°C) [Okamura 2017]; 15 s-1 for 3-phospho-D-glycerate (pH 9.0, 25°C) [Okamura 2017]; 16 s-1 for NAD+ (pH 9.0, 25°C) [Okamura 2017]; 16 s-1 for 3-phospho-D-glycerate (pH 9.0, 25°C) [Okamura 2017]; 17 s-1 for NAD+ (pH 9.0, 25°C) [Okamura 2017]; 17 s-1 for 3-phospho-D-glycerate (pH 9.0, 25°C) [Okamura 2017]
kcat/KM in Arabidopsis thaliana: 37.91 mM-1 s-1 for 3-phospho-D-glycerate (isoform PGDH3, at pH 7.2 and 37°C) [Benstein 2013]; 54.57 mM-1 s-1 for 3-phospho-D-glycerate (isoform PGDH2, at pH 8.1 and 37°C) [Benstein 2013]; 62.16 mM-1 s-1 for 3-phospho-D-glycerate (isoform PGDH1, at pH 7.2 and 37°C) [Benstein 2013]; 133.1 mM-1 s-1 for 3-phospho-D-glycerate (isoform PGDH1, at pH 8.1 and 37°C) [Benstein 2013]; 141.6 mM-1 s-1 for 3-phospho-D-glycerate (isoform PGDH2, at pH 7.2 and 37°C) [Benstein 2013]; 154 mM-1 s-1 for 3-phospho-D-glycerate (isoform PGDH3, at pH 8.1 and 37°C) [Benstein 2013]; 176.1 mM-1 s-1 for NAD+ (isoform PGDH3, at pH 7.2 and 37°C) [Benstein 2013]; 305.7 mM-1 s-1 for NAD+ (isoform PGDH2, at pH 8.1 and 37°C) [Benstein 2013]; 442.6 mM-1 s-1 for NAD+ (isoform PGDH1, at pH 7.2 and 37°C) [Benstein 2013]; 446.3 mM-1 s-1 for NAD+ (isoform PGDH1, at pH 8.1 and 37°C) [Benstein 2013]; 595 mM-1 s-1 for NAD+ (isoform PGDH2, at pH 7.2 and 37°C) [Benstein 2013]; 780.1 mM-1 s-1 for NAD+ (isoform PGDH3, at pH 8.1 and 37°C) [Benstein 2013]; 0.000017 mM-1 s-1 for 2-oxoglutarate (pH 6.0, 25°C) [Okamura 2017]; 0.000019 mM-1 s-1 for 2-oxoglutarate (pH 6.0, 25°C) [Okamura 2017]; 0.000053 mM-1 s-1 for 2-oxoglutarate (pH 6.0, 25°C) [Okamura 2017]; 0.000068 mM-1 s-1 for oxaloacetate (pH 6.0, 25°C) [Okamura 2017]; 0.000131 mM-1 s-1 for oxaloacetate (pH 6.0, 25°C) [Okamura 2017]; 0.000907 mM-1 s-1 for oxaloacetate (pH 6.0, 25°C) [Okamura 2017]; 16 mM-1 s-1 for 3-phospho-D-glycerate (pH 9.0, 25°C) [Okamura 2017]; 22 mM-1 s-1 for 3-phospho-D-glycerate (pH 9.0, 25°C) [Okamura 2017]; 30 mM-1 s-1 for 3-phospho-D-glycerate (pH 9.0, 25°C) [Okamura 2017]; 130 mM-1 s-1 for NAD+ (pH 9.0, 25°C) [Okamura 2017]; 190 mM-1 s-1 for NAD+ (pH 9.0, 25°C) [Okamura 2017]; 300 mM-1 s-1 for NAD+ (pH 9.0, 25°C) [Okamura 2017]
Specific activity in Arabidopsis thaliana: 0.14 µmol/min/mg (3-phosphoglycerate oxidation, recombinant protein) [Ho 1999]; 10.95 µmol/min/mg (3-phosphohydroxypyruvate reduction, recombinant protein) [Ho 1999]
Function in Arabidopsis thaliana: malfunction (PGDH1-silenced lines are inhibited in growth) [Benstein 2013]; physiological function (the gene EDA9 plays a crucial role in embryo and pollen development) [Toujani 2013a]; malfunction (lacking of isoform EDA9 expression causes drastic developmental defects) [Toujani 2013b]; physiological function (phosphoglycerate dehydrogenase isoform EDA9 is the essential gene for embryo and male gametophyte development in Arabidopsis thaliana) [Toujani 2013b]; metabolism (the enzyme catalyzes the first committed step of Ser biosynthetic pathway in plastids. Activity of PGDH2 is not enhanced upon reduction by thioredoxin) [Yoshida 2020]; metabolism (the enzyme catalyzes the first committed step of Ser biosynthetic pathway in plastids. Activity of PGDH3 is not enhanced upon reduction by thioredoxin) [Yoshida 2020]; metabolism (the enzyme catalyzes the first committed step of Ser biosynthetic pathway in plastids. Isoform PGDH1 forms the intramolecular disulfide bond between Cys86 and Cys102, lowering PGDH enzyme activity. It is activated by cleavage of intramolecular disulfide bond. Some thioredoxin subtypes in plastids support PGDH1 reductive activation. PGDH1 is a redox-sensitive protein whose activity is enhanced upon reduction) [Yoshida 2020]; malfunction (tryptophan-derived metabolites such as indole acetic acid and indole glucosinolates are present at lower concentrations in AtPGDH1-silenced plants, demonstrating that serine used as a precursor for tryptophan biosynthesis is synthesized in the phosphorylated pathway, and that the involvement of AtPGDH1 is greatest among the three isoforms) [Okamura 2017]; metabolism (first committed enzyme of the phosphorylated pathway of L-serine biosynthesis, regulated by negative feedback from L-serine in bacteria and plants) [Okamura 2017]
Expression in Arabidopsis thaliana: up-regulated (AtPGDH1 gene is coexpressed with genes of tryptophan biosynthesis. Activators of tryptophan biosynthesis MYB51 and MYB34 are involved in the expression of AtPGDH1) [Okamura 2017]
Localisation in Arabidopsis thaliana: chloroplast (in leaves) [Ho 1999]; chloroplast [Benstein 2013, Yoshida 2020]; plastid [Toujani 2013a]
Source tissue in Arabidopsis thaliana: leaf (light-grown more than dark-grown) [Ho 1999]; root (light-grown more than dark-grown) [Ho 1999]; embryo [Benstein 2013]; flower [Benstein 2013]; leaf [Benstein 2013, Toujani 2013a]; root [Benstein 2013, Toujani 2013a]; seedling [Benstein 2013]
Variants in Arabidopsis thaliana: expression of GFP-mutant enzyme in Arabidopsis to investigate the tissue distribution, complementation of Escherichia coli serA- mutant [Ho 1999]
Subunits in Arabidopsis thaliana: x * 66453 and 90000, DNA sequence analysis and SDS-PAGE [Ho 1999]; homooctamer (8 * 60000, SDS-PAGE, AtPGDH2 forms an equilibrium of homooctamers and homotetramers) [Okamura 2017]; homotetramer (4 * 60000, SDS-PAGE) [Okamura 2017]; homotetramer (4 * 60000, SDS-PAGE, AtPGDH2 forms an equilibrium of homooctamers and homotetramers) [Okamura 2017]
Molecular weight in Arabidopsis thaliana: 66453 Da (x * 66453 and 90000, DNA sequence analysis and SDS-PAGE) [Ho 1999]; 60000 Da (SDS-PAGE) [Okamura 2017]
pH optimum in Arabidopsis thaliana: 6 (optimal pH for reduction of 2-oxoglutarate and oxaloacetate) [Okamura 2017]; 9 (substrate: 3-phospho-D-glycerate, AtPGDH1) [Okamura 2017]; 9.5 (substrate: 3-phospho-D-glycerate, AtPGDH3) [Okamura 2017]; 10 (substrate: 3-phospho-D-glycerate, AtPGDH2) [Okamura 2017]
Cloning in Arabidopsis thaliana: overexpression in Escherichia coli strain AD494 (DE3), cloning of GFP-mutant with transit peptide, expression in plant [Ho 1999]; expressed in Escherichia coli BL-21 cells [Benstein 2013]; expression in Escherichia coli Rosetta (DE3) pLysS competent cells [Yoshida 2020]; expression in Escherichia coli [Okamura 2017]
Purification in Arabidopsis thaliana: Ni-NTA column chromatography [Benstein 2013]
Names used in Arabidopsis thaliana: PGDH1 (isoform) [Benstein 2013]; PGDH2 (isoform) [Benstein 2013]; PGDH3 (isoform) [Benstein 2013]; 3-PGDH [Toujani 2013a]; 3-phosphoglycerate dehydrogenase [Toujani 2013a, Toujani 2013b, Yoshida 2020, Okamura 2017]; EDA9 [Toujani 2013a]; PGDH [Toujani 2013a, Okamura 2017]; 3-PGDH (isoform) [Toujani 2013b]; EDA9 (isoform) [Toujani 2013b]; PGDH (isoform) [Toujani 2013b]; At1g17745 [Yoshida 2020, Okamura 2017]; At3g19480 [Yoshida 2020, Okamura 2017]; At4g34200 [Yoshida 2020, Okamura 2017]; PGDH1 [Yoshida 2020, Okamura 2017]; PGDH2 [Yoshida 2020, Okamura 2017]; PGDH3 [Yoshida 2020, Okamura 2017]

Protein in Mus musculus: studied in [Konno 2004, Ehmsen 2013]; Phgdh (Q61753) [Takasaki 2007, Du 2009]; C57BL/6J mice, gene PHGDH [Furuya 2008]; male ICR mice [Jeon 2009]; adult male C57BL/6J mice [Kinoshita 2009]
Natural substrates and products in Mus musculus: enzyme is involved in de novo L-serine biosynthesis, in the peripheral nervous system and non-neuronal tissues of mice [Konno 2004]; phosphonooxypyruvate + NADH + H+ -> ? [Jeon 2009]; HOXA10 is required for enzyme regulation in the endometrium [Du 2009]; 3-phospho-D-glycerate + NAD+ -> 3-phosphonooxypyruvate + NADH + H+ [Ehmsen 2013]
Cofactors in Mus musculus: NADH [Jeon 2009]; NAD+ [Ehmsen 2013]
Function in Mus musculus: malfunction (targeted disruption of Phgdh in mice causes overall growth retardation with severe brain microcephaly and leads to embryonic lethality) [Furuya 2008]; physiological function (Phgdh knockout mouse embryos demonstrate that free serine and glycine concentrations are decreased markedly in head samples) [Furuya 2008]; metabolism (the enzyme is involved in L-serine biosynthesis) [Jeon 2009]; malfunction (Phgdh null mice have markedly decreased free serine content in their tissues, which is associated with overall growth retardation, striking brain malformation, and embryonic lethality) [Kinoshita 2009]; metabolism (3-phosphoglycerate dehydrogenase catalyzes the first step of the phosphorylated pathway in the de novo synthesis of L-serine. Availability of L-serine within neural stem/progenitor cells may be a critical factor for neurogenesis in developing and adult brain) [Kinoshita 2009]; physiological function (Phgdh null mice have markedly decreased free serine content in their tissues, which is associated with overall growth retardation, striking brain malformation, and embryonic lethality) [Kinoshita 2009]; metabolism (the enzyme is required for the de novo biosynthesis of L-serine) [Du 2009]; malfunction (enzyme-depleted astrocytes accumulate 20fold less L-serine compared with controls) [Ehmsen 2013]; metabolism (the enzyme catalyzes the first committed step of L-serine biosynthesis) [Ehmsen 2013]
Expression in Mus musculus: down-regulated (Phgdh knockout mouse embryos demonstrate that free serine and glycine concentrations are decreased markedly in head samples) [Furuya 2008]
Localisation in Mus musculus: soluble [Kinoshita 2009]
Source tissue in Mus musculus: adenohypophysis (stellate cells) [Konno 2004]; adrenal medulla (sustentacular cell) [Konno 2004]; ganglion (satellite cell of the dorsal root ganglia and intestinal nerve plexuses) [Konno 2004]; immature ovarian follicle [Konno 2004]; lens (epithelium) [Konno 2004]; nerve plexus (satellite cell of the dorsal root ganglia and intestinal nerve plexuses) [Konno 2004]; oocyte [Konno 2004]; retinal pigment epithelium [Konno 2004]; satellite cell (of the dorsal root ganglia and intestinal nerve plexuses) [Konno 2004]; Sertoli cell [Konno 2004]; spermatogonium [Konno 2004]; stellate cell [Konno 2004]; sustentacular cell [Konno 2004]; testis [Konno 2004]; kidney (very high expression of Phgdh. It is shown that Phgdh is distributed highly in the renal papilla and inner layer of the outer zone and moderately in the cortex, whereas it is almost negative in the outer layer of the outer zone. This heterogeneous distribution is due to selective expression in distinct tubular segments, i.e., the Bowman's capsule, proximal tubule, and thin limbs of the Henle's loop) [Takasaki 2007]; brain (Phgdh is constitutively expressed in the brain) [Jeon 2009]; hippocampus [Jeon 2009]; brain (enzyme expression in the subventricular neural progenitor cells, but not in differentiated neurons. The subventricular neural progenitor cells also show a decline in Phgdh expression in type B and C cells in the aged brain) [Kinoshita 2009]; glial cell (located in the rostral migratory stream, high enzyme expression level) [Kinoshita 2009]; tissue expression analysis, no expression in absent in committed neuronal precursors, type A cells, derived from type C cells [Kinoshita 2009]; neural stem cell (primary culture) [Kinoshita 2009]; primary culture [Kinoshita 2009]; uterine endometrium [Du 2009]; astrocyte [Ehmsen 2013]; neuron [Ehmsen 2013]
Variants in Mus musculus: generation of Phgdh heterozygous mice, Phgdh+/-, using E14 embryonic stem cells 129P2/OlaHsd background [Furuya 2008]; up (Phgdh is transiently upregulated in the brain by kainic acid-treatment, causing selective lesions in the hippocampal region, kainic acid is injected into the bregma, overview) [Jeon 2009]
Subunits in Mus musculus: x * 57000, SDS-PAGE [Jeon 2009]
Molecular weight in Mus musculus: 57000 Da (x * 57000, SDS-PAGE) [Jeon 2009]
Cloning in Mus musculus: gene PHGDH, quantitative expression analysis in wild-type and mutant mice, genotyping, overview [Furuya 2008]
Names used in Mus musculus: 3PGDH [Konno 2004]; 3-phosphoglycerate dehydrogenase [Takasaki 2007, Jeon 2009, Kinoshita 2009, Du 2009, Ehmsen 2013]; Phgdh [Takasaki 2007, Furuya 2008, Jeon 2009, Kinoshita 2009, Ehmsen 2013]; D-3-phosphoglycerate dehydrogenase [Furuya 2008]; 3-PGDH [Du 2009]

Protein in Entamoeba histolytica: CL6EHI_060860 (Q76KF5) [Ali 2004, Singh 2014]; studied in [Mishra 2012, Mishra 2015]
Natural substrates and products in Entamoeba histolytica: 3-phospho-D-glycerate + NAD+ -> 3-phosphonooxypyruvate + NADH + H+ [Singh 2014, Mishra 2015]
Substrates and products in Entamoeba histolytica: 3-phospho-D-glycerate + NADP+ -> 3-phosphohydroxypyruvate + NADPH + H+ [Ali 2004]; 3-phosphoglycerate + NAD+ <=> 3-phosphohydroxypyruvate + NADH [Ali 2004]; no activity with 2-oxoglutarate [Ali 2004]
Cofactors in Entamoeba histolytica: NADH [Ali 2004]; NADPH (less efficiently than NADH) [Ali 2004]; NAD+ [Singh 2014, Mishra 2015]
Metals and ions in Entamoeba histolytica: KCl (optimal salt concentration is 350-400 mM) [Ali 2004]; NaCl (optimal salt concentration is 350-400 mM) [Ali 2004]
Inhibitors (-) in Entamoeba histolytica: 3-phosphohydroxypyruvate (substrate inhibition) [Ali 2004]
KM in Entamoeba histolytica: 0.015 mM for phosphohydroxypyruvate (pH 6.5) [Ali 2004]; 0.0177 mM for NADH (pH 6.5) [Ali 2004]; 0.0867 mM for NAD+ (pH 9.0) [Ali 2004]; 0.141 mM for NADPH (pH 6.5) [Ali 2004]; 0.212 mM for 3-phosphoglycerate (pH 9.0) [Ali 2004]; 0.396 mM for 3-phospho-D-glycerate (wild type enzyme, at pH 9.0 and 25°C) [Singh 2014]; 0.6 mM for 3-phospho-D-glycerate (mutant enzyme K263A, at pH 9.0 and 25°C) [Singh 2014]
kcat in Entamoeba histolytica: 0.13 s-1 for 3-phospho-D-glycerate (mutant enzyme K263A, at pH 9.0 and 25°C) [Singh 2014]; 16.28 s-1 for 3-phospho-D-glycerate (wild type enzyme, at pH 9.0 and 25°C) [Singh 2014]
kcat/KM in Entamoeba histolytica: 0.216 mM-1 s-1 for 3-phospho-D-glycerate (mutant enzyme K263A, at pH 9.0 and 25°C) [Singh 2014]; 4.2 mM-1 s-1 for 3-phospho-D-glycerate (wild type enzyme, at pH 9.0 and 25°C) [Singh 2014]
Specific activity in Entamoeba histolytica: 0.004 µmol/min/mg (mutant enzyme K263A, at pH 9.0 and 25°C) [Singh 2014]; 0.495 µmol/min/mg (wild type enzyme, at pH 9.0 and 25°C) [Singh 2014]
Variants in Entamoeba histolytica: E108A (in contrast to wild-type mutant existed as monomer even at pH 7) [Mishra 2012]; K263A (the mutant shows strongly reduced activity compared to the wild type enzyme) [Singh 2014]
Subunits in Entamoeba histolytica: dimer (2 * 33500, calculation from nucleotide sequence) [Ali 2004]; homodimer (2 * 35000 at pH 7.0) [Mishra 2012]; monomer (1 * 35000 at pH 5.0) [Mishra 2012]; homodimer (x-ray crystallography) [Singh 2014]; homodimer (2 * 35000, SDS-PAGE) [Mishra 2015]
Molecular weight in Entamoeba histolytica: 33500 Da (2 * 33500, calculation from nucleotide sequence) [Ali 2004]; 70000-74000 Da (gel filtration) [Ali 2004]; 35000 Da (monomer, gel filtration, pH 5) [Mishra 2012]; 70000 Da (homodimer, gel filtration, pH 7) [Mishra 2012]; 35000 Da (2 * 35000, SDS-PAGE) [Mishra 2015]
pH optimum in Entamoeba histolytica: 6-6.5 (reaction with 3-phosphohydroxypyruvate + NADH) [Ali 2004]; 9 (reaction with 3-phosphoglycerate and NAD+) [Ali 2004]
pH range in Entamoeba histolytica: 6.5-8 (enzymatic activity decreases below pH 6.5) [Mishra 2012]
Temperature optimum in Entamoeba histolytica: 25 °C (assay at) [Mishra 2012]
pI in Entamoeba histolytica: 6.9 (calculation from nucleotide sequence) [Ali 2004]
Storage in Entamoeba histolytica: -80°C, 50% glycerol, purified recombinant enzyme remains active after 1 month of storage [Ali 2004]
Crystal structure in Entamoeba histolytica: in complexes with 3-phospho-D-glycerate and NAD+, hanging drop vapor diffusion method, using 20% (w/v) poly(ethylene glycol) 3350 in 100 mM Tris pH 7.0-8.5, 350 mM sodium formate and 5% (v/v) glycerol [Singh 2014]
Cloning in Entamoeba histolytica: expression in Escherichia coli [Ali 2004]; expressed in Escherichia coli [Mishra 2012]; expressed in Escherichia coli BL21(DE3) cells [Singh 2014]
Purification in Entamoeba histolytica: nickel-Sepharose column chromatography and Superdex 200 gel filtration [Singh 2014]
Names used in Entamoeba histolytica: D-phosphoglycerate dehydrogenase [Ali 2004, Mishra 2012, Mishra 2015]; EhPGDH [Ali 2004, Mishra 2012]; PGDH [Ali 2004, Singh 2014, Mishra 2015]; type III 3-phosphoglycerate dehydrogenase [Singh 2014]; type IIIK PGDH [Singh 2014]

Protein in Sulfurisphaera tokodaii: studied in [Shimizu 2008]; serA (Q972A9) [Kumar 2014]
Substrates and products in Sulfurisphaera tokodaii: 2-phospho-D-glycerate + NAD+ -> 2-phosphohydroxypyruvate + NADH + H+ (activity relative to 3-phospho-D-glycerate: 47%) [Shimizu 2008]; 3-phospho-D-glycerate + NAD+ <=> 3-phosphohydroxypyruvate + NADH + H+ (highest activity) [Shimizu 2008]; 3-phospho-D-glycerate + NADP+ <=> 3-phosphohydroxypyruvate + NADPH + H+ [Shimizu 2008]; DL-glyceraldehyde 3-phosphate + NAD+ -> ? (activity relative to 3-phospho-D-glycerate: 9%) [Shimizu 2008]
Cofactors in Sulfurisphaera tokodaii: NAD+ [Shimizu 2008]; NADP+ (NADP utilization is not observed in the forward reaction even in the presence of high concentrations of 10 mM NADP and 10 mM 3-phospho-D-glycerate) [Shimizu 2008]
Activators (+) in Sulfurisphaera tokodaii: (NH4)2SO4 (enhancing effect on NAD-dependent 3-phospho-D-glycerate oxidation and 3-phosphohydroxypyruvate reduction but inhibitory effect on NADPH-dependent 3-phosphohydroxypyruvate reduction) [Shimizu 2008]; K2HPO4 (enhancing effect on NAD-dependent 3-phospho-D-glycerate oxidation and 3-phosphohydroxypyruvate reduction but inhibitory effect on NADPH-dependent 3-phosphohydroxypyruvate reduction) [Shimizu 2008]
Inhibitors (-) in Sulfurisphaera tokodaii: (NH4)2SO4 (inhibitory effect on NADPH-dependent 3-phosphohydroxypyruvate reduction) [Shimizu 2008]; 3-phosphohydroxypyruvate (product inhibition of 3-phospho-D-glycerate oxidation, variable substrate: 3-phospho-D-glycerate, inhibition pattern: competitive; product inhibition of 3-phospho-D-glycerate oxidation, variable substrate: NAD, inhibition pattern: non-competitive) [Shimizu 2008]; ADP (weak inhibitory effect on 3-phospho-D-glycerate oxidation, remaining activity: 86%) [Shimizu 2008]; AMP (weak inhibitory effect on 3-phospho-D-glycerate oxidation, remaining activity: 75%) [Shimizu 2008]; ATP (weak inhibitory effect on 3-phospho-D-glycerate oxidation, remaining activity: 85%) [Shimizu 2008]; K2HPO4 (inhibitory effect on NADPH-dependent 3-phosphohydroxypyruvate reduction. It appears that the phosphate ion PO43- exerts its inhibitory effect by binding to the free enzyme and NADPH-enzyme complex) [Shimizu 2008]; unlike the Escherichia coli PGDH no inhibition by L-serine [Shimizu 2008]; NADH (product inhibition of 3-phospho-D-glycerate oxidation, variable substrate: 3-phospho-D-glycerate, inhibition pattern: non-competitive; product inhibition of 3-phospho-D-glycerate oxidation, variable substrate: NAD, inhibition pattern: competitive) [Shimizu 2008]; ZnCl2 (inhibitory effect on 3-phosphohydroxypyruvate reduction, remaining activity: 29%) [Shimizu 2008]
Ki in Sulfurisphaera tokodaii: 2 mM for K2HPO4 (value of phosphate against 3-phosphohydroxypyruvate) [Shimizu 2008]; 10 mM for K2HPO4 (value of phosphate against NADPH) [Shimizu 2008]
KM in Sulfurisphaera tokodaii: 0.0013 mM for NADH (value for 3-phosphohydroxypyruvate reduction using NADH as a cofactor) [Shimizu 2008]; 0.0096 mM for 3-phosphohydroxypyruvate (value for 3-phosphohydroxypyruvate reduction using NADH as a cofactor) [Shimizu 2008]; 0.02 mM for NADPH (value for 3-phosphohydroxypyruvate reduction using NADPH as a cofactor) [Shimizu 2008]; 0.033 mM for 3-phospho-D-glycerate (value for 3-phospho-D-glycerate oxidation using NAD+ as a cofactor) [Shimizu 2008]; 0.04 mM for NAD+ (value for 3-phospho-D-glycerate oxidation) [Shimizu 2008]; 0.12 mM for 3-phosphohydroxypyruvate (value for 3-phosphohydroxypyruvate reduction using NADPH as a cofactor) [Shimizu 2008]
Specific activity in Sulfurisphaera tokodaii: during purification an unexpected decline in enzyme activity is observed if the enzyme is stored in plastic tubes, but not in glass ones [Shimizu 2008]
Subunits in Sulfurisphaera tokodaii: homodimer (gel filtration) [Shimizu 2008]; dimer [Kumar 2014]
Molecular weight in Sulfurisphaera tokodaii: 35000 Da (SDS-PAGE) [Shimizu 2008]
pH optimum in Sulfurisphaera tokodaii: 7.5 (3-phosphohydroxypyruvate reduction) [Shimizu 2008]; 10 (3-phospho-D-glycerate oxidation) [Shimizu 2008]
Temperature optimum in Sulfurisphaera tokodaii: 50 °C (assay at) [Shimizu 2008]; 53 °C (optimum temperature for 3-phospho-D-glycerate oxidation) [Shimizu 2008]; 80 °C (optimum for 3-phosphohydroxypyruvate reduction) [Shimizu 2008]
pH stability in Sulfurisphaera tokodaii: 3.5-11.5 (enzyme is stable over a wide range of pHs. No decrease in activity after 20 min incubation at 50°C) [Shimizu 2008]
Thermal stability in Sulfurisphaera tokodaii: 50-80 °C (enzyme is highly thermostable, retaining more than 90% of its activity after incubation for 1 h at 80°C) [Shimizu 2008]
Stability in Sulfurisphaera tokodaii: enzyme is highly thermostable [Shimizu 2008]
Crystal structure in Sulfurisphaera tokodaii: crystal structure is determined using X-ray diffraction to resolution of 1.77 A, crystals are grown at room temperature by sitting-drop method [Kumar 2014]
Cloning in Sulfurisphaera tokodaii: expressed in Escherichia coli [Shimizu 2008]; expression in Escheriochia coli BL21 [Kumar 2014]
Purification in Sulfurisphaera tokodaii: using a butyl Sepharose 4 Fast Flow column and a Superdex 200 gel filtration column. During purification an unexpected decline in enzyme activity is observed if the enzyme is stored in plastic tubes, but not in glass ones [Shimizu 2008]
Names used in Sulfurisphaera tokodaii: D-3-phosphoglycerate dehydrogenase [Shimizu 2008]; PGDH [Shimizu 2008, Kumar 2014]; NAD-dependent D-3-phosphoglycerate dehydrogenase [Kumar 2014]

References:
[Ho 1999] Ho, C.L.; Noji, M.; Saito, M.; Saito, K. Regulation of serine biosynthesis in Arabidopsis (1999), J. Biol. Chem., 274, 397-402.
[Konno 2004] Konno, A.; Oota, Y.; Hashimoto, Y.; Kon, Y.; Iwanaga, T. Localization of 3-phosphoglycerate dehydrogenase, an enzyme involved in de novo L-serine biosynthesis, in the peripheral nervous system and non-neuronal tissues of mice (2004), Biomed. Res., 25, 195-200.
[Ali 2004] Ali, V.; Hashimoto, T.; Shigeta, Y.; Nozaki, T. Molecular and biochemical characterization of D-phosphoglycerate dehydrogenase from Entamoeba histolytica. A unique enteric protozoan parasite that possesses both phosphorylated and nonphosphorylated serine metabolic pathways (2004), Eur. J. Biochem., 271, 2670-2681.
[Shimizu 2008] Shimizu, Y.; Sakuraba, H.; Doi, K.; Ohshima, T. Molecular and functional characterization of D-3-phosphoglycerate dehydrogenase in the serine biosynthetic pathway of the hyperthermophilic archaeon Sulfolobus tokodaii (2008), Arch. Biochem. Biophys., 470, 120-128.
[Takasaki 2007] Takasaki, C.; Miura, E.; Watanabe, M. Segmental and complementary expression of L-serine biosynthetic enzyme 3-phosphoglycerate dehydrogenase and neutral amino acid transporter ASCT1 in the mouse kidney (2007), Biomed. Res., 28, 61-69.
[Furuya 2008] Furuya, S.; Yoshida, K.; Kawakami, Y.; Yang, J.H.; Sayano, T.; Azuma, N.; Tanaka, H.; Kuhara, S.; Hirabayashi, Y. Inactivation of the 3-phosphoglycerate dehydrogenase gene in mice: changes in gene expression and associated regulatory networks resulting from serine deficiency (2008), Funct. Integr. Genomics, 8, 235-249.
[Jeon 2009] Jeon, G.S.; Choi, D.H.; Lee, H.N.; Kim, D.W.; Chung, C.K.; Cho, S.S. Expression of L-serine biosynthetic enzyme 3-phosphoglycerate dehydrogenase (Phgdh) and neutral amino acid transporter ASCT1 following an excitotoxic lesion in the mouse hippocampus (2009), Neurochem. Res., 34, 827-834.
[Kinoshita 2009] Kinoshita, M.O.; Shinoda, Y.; Sakai, K.; Hashikawa, T.; Watanabe, M.; Machida, T.; Hirabayashi, Y.; Furuya, S. Selective upregulation of 3-phosphoglycerate dehydrogenase (Phgdh) expression in adult subventricular zone neurogenic niche (2009), Neurosci. Lett., 453, 21-26.
[Du 2009] Du, H.; Vitiello, D.; Sarno, J.; Taylor, H. 3-Phosphoglycerate dehydrogenase (3-PGDH) expression is regulated by HOXA10 in murine endometrium and human endometrial cells (2009), Reproduction, 139, 237-245.
[Mishra 2012] Mishra, V.; Kumar, A.; Ali, V.; Nozaki, T.; Zhang, K.Y.; Bhakuni, V. Glu-108 is essential for subunit assembly and dimer stability of D-phosphoglycerate dehydrogenase from Entamoeba histolytica (2012), Mol. Biochem. Parasitol., 181, 117-124.
[Kumar 2014] Kumar, S.M.; Pampa, K.J.; Manjula, M.; Hemantha Kumar, G.; Kunishima, N.; Lokanath, N.K. Crystal structures of type IIIH NAD-dependent D-3-phosphoglycerate dehydrogenase from two thermophiles (2014), Biochem. Biophys. Res. Commun., 451, 126-130.
[Singh 2014] Singh, R.K.; Raj, I.; Pujari, R.; Gourinath, S. Crystal structures and kinetics of Type III 3-phosphoglycerate dehydrogenase reveal catalysis by lysine (2014), FEBS J., 281, 5498-5512.
[Mishra 2015] Mishra, V.; Kumar, A.; Ali, V.; Zhang, K.Y.; Nozaki, T. Characterization of pH-induced transitions of Entamoeba histolytica D-phosphoglycerate dehydrogenase (2015), Int. J. Biol. Macromol., 79, 284-289.
[Ehmsen 2013] Ehmsen, J.T.; Ma, T.M.; Sason, H.; Rosenberg, D.; Ogo, T.; Furuya, S.; Snyder, S.H.; Wolosker, H. D-serine in glia and neurons derives from 3-phosphoglycerate dehydrogenase (2013), J. Neurosci., 33, 12464-12469.
[Benstein 2013] Benstein, R.M.; Ludewig, K.; Wulfert, S.; Wittek, S.; Gigolashvili, T.; Frerigmann, H.; Gierth, M.; Fluegge, U.I.; Krueger, S. Arabidopsis phosphoglycerate dehydrogenase1 of the phosphoserine pathway is essential for development and required for ammonium assimilation and tryptophan biosynthesis (2013), Plant Cell, 25, 5011-5029.
[Toujani 2013a] Toujani, W.; Munoz-Bertomeu, J.; Flores-Tornero, M.; Rosa-Tellez, S.; Anoman, A.D.; Alseekh, S.; Fernie, A.R.; Ros, R. Functional characterization of the plastidial 3-phosphoglycerate dehydrogenase family in Arabidopsis (2013), Plant Physiol., 163, 1164-1178.
[Toujani 2013b] Toujani, W.; Munoz-Bertomeu, J.; Flores-Tornero, M.; Rosa-Tellez, S.; Anoman, A.; Ros, R. Identification of the phosphoglycerate dehydrogenase isoform EDA9 as the essential gene for embryo and male gametophyte development in Arabidopsis (2013), Plant Signal. Behav., 8, e27207.
[Yoshida 2020] Yoshida, K.; Ohtaka, K.; Hirai, M.Y.; Hisabori, T. Biochemical insight into redox regulation of plastidial 3-phosphoglycerate dehydrogenase from Arabidopsis thaliana (2020), J. Biol. Chem., 295, 14906-14915 .
[Okamura 2017] Okamura, E.; Hirai, M.Y. Novel regulatory mechanism of serine biosynthesis associated with 3-phosphoglycerate dehydrogenase in Arabidopsis thaliana (2017), Sci. Rep., 7, 3533 .